A KEGG ortholog group

## Pathways
IgSF CAM signaling (map04517)

## Diseases
C syndrome (H01008)

## Functional classification
KEGG Orthology (KO) > Brite Hierarchies > Protein families: signaling and cellular processes > Cell adhesion molecules
KEGG Orthology (KO) > Brite Hierarchies > Protein families: signaling and cellular processes > CD molecules
Cell adhesion molecules > Immunoglobulin superfamily > Nectin family
CD molecules > Proteins

The ortholog described above: CD96 antigen
KEGG ortholog K06517
Symbol: CD96

## Genes in model organisms
Homo sapiens (human): CD96
Mus musculus (house mouse): Cd96
Rattus norvegicus (rat): Cd96

## References
Hosen N et al. CD96 is a leukemic stem cell-specific marker in human acute myeloid leukemia. Proc Natl Acad Sci U S A 104:11008-13 (2007) PMID:17576927
